Possible Homo sapiens genes, matched automatically to the figure's text: STAT3, STAT2, STAT6, TYK2, STAT5B, STAT5A, STAT1, STAT4, JAK3, JAK1, JAK2

Caption: LIF/Jak/STAT signaling. Cells can communicate with each other through the secretion of cytokines, small (8–30 kDa) soluble proteins. Upon binding of cytokines and growth factors to their cognate receptors, receptor-associated Jaks phosphorylate tyrosine residues of STATs. Phosphorylated STATs form homodimers, shuttle to the nucleus, and participate in transcriptional regulation of a variety of genes.
Paper: Signals Controlling Un-Differentiated States in Embryonic Stem and Cancer Cells: Role of the Phosphatidylinositol 3′ Kinase Pathway. Daniel Voskas, et al. J Cell Physiol. 2014 Oct;229(10):1312-1322. PMC4258093, F2
Pathway figure: LIF/Jak/STAT signaling
